Experimental design and treatment procedure
Mesenchymal Stem Cell-Derived Exosomes Ameliorated Diabetic Nephropathy by Autophagy Induction through the mTOR Signaling Pathway. Nesrine Ebrahim, et al. Cells. 2018 Dec;7(12):226. PMC6315695, F1

Experimental design and treatment procedure. Rats were divided into five groups: Group I (control group; n = 21 subdivided into three subgroups, seven rats each), Group II (DN group; n = 14 subdivided into two groups, seven rats each), Group III (DN + 3-MA and chloroquine; n = 7), Group IV (DN + exosomes; n = 7), and Group V (DN + 3-MA and chloroquine + exosomes; n = 7). Rats of DN groups were injected with streptozotocin (STZ) without/with treatment by 3-MA and chloroquine, exosome, or both. On the first day, and at weeks 6, 8, 10, and 12, blood samples were collected from all rats for biochemical assays, and at weeks 8 and 12, and renal tissues were collected for histological and molecular biological examinations.
